NFX1: pathway-derived functional interactions
Reactome functional interaction network. Organism: Homo sapiens.

- NFX1 is acted on by [expression control] ATF3, CEBPB, ELK4, MAX, MEF2A, MEF2C, MYC.